Organism: Escherichia coli K-12 MG1655
Source: RegulonDB 14.5
Regulator type: transcription factor
Targets: 14 genes (9 activated, 5 repressed, 0 both)
Sequences: binding site in capitals, flanks in lower case

Regulated transcription units and genes:
- hiuH-msrPQ (promoter hiuHp, sigma70): hiuH, hydroxyisourate hydrolase / transthyretin-related protein; msrP, protein-L-methionine sulfoxide reductase catalytic subunit MsrP; msrQ, membrane-bound flavocytochrome MsrQ
    activator when bound to P, site cagcctggttCATTACAAAATTGTAATGctgctgtaag at 38.5 from the transcription start; confirmed evidence (a person inferred or reviewed a computer inference of sequence function based on similarity to a consensus sequence.; binding of purified proteins; high-throughput genomic selex-chip evidence; gene expression analysis). PMID 25568260, 27983483, 35816552, 34220787
- cyoABCDE (promoter cyoAp, sigma70): cyoA, cytochrome bo3 subunit 2; cyoB, cytochrome bo3 subunit 1; cyoC, cytochrome bo3 subunit 3; cyoD, cytochrome bo3 subunit 4; cyoE, heme O synthase
    repressor when bound to P, site tcaggaaataCAATAAAAGTTTGGGATGgttgtcatta at 69.5 from the transcription start; weak evidence (a person inferred or reviewed a computer inference of sequence function based on similarity to a consensus sequence.; gene expression analysis). PMID 25568260
- cusRS (promoter cusRp, sigma70): cusR, DNA-binding transcriptional activator CusR; cusS, sensor histidine kinase CusS
    activator when bound to P, site gtgacagaaaAATGACAAAATTGTCATTttgccaataa at -57.5 from the transcription start; strong evidence (a person inferred or reviewed a computer inference of sequence function based on similarity to a consensus sequence.; binding of purified proteins; high-throughput genomic selex-chip evidence). PMID 25568260, 27983483, 34220787
- cusCFBA (promoter cusCp, sigma70): cusC, copper/silver export system outer membrane channel; cusF, copper/silver export system periplasmic binding protein; cusB, copper/silver export system membrane fusion protein; cusA, copper/silver export system RND permease
    activator when bound to P, site ttattggcaaAATGACAATTTTGTCATTtttctgtcac at -53.5 from the transcription start; strong evidence (a person inferred or reviewed a computer inference of sequence function based on similarity to a consensus sequence.; binding of purified proteins; high-throughput genomic selex-chip evidence). PMID 27983483, 25568260, 34220787

Regulon: HprR regulon
Based on Genomic SELEX screening, the two-component system (TCS) HprSR (previously called YedVW) has been characterized, and five operons, cyoABCDE, yedVW, hiuH, cusSR, and cusCFBA, were predicted to be under the direct control of this TCS; however, its regulatory role has only been examined for the hiuH gene . On the other hand, Shimada et al. reported, also based on Genomic SELEX screening, that HrpR binds strongly only between the |FRAME: TU0-1822| and |FRAME: TU0-1821| operons and that with minor strength HprR binds between |FRAME: TU0-13468| and hprR genes; these authors classified this protein as a single-target transcription factor . Genome-wide HprR binding sites were also determined in vivo by chromatin immunoprecipitation method combined with lambda exonuclease digestion (ChIP-exo) in glucose M9 minimal medium . The HprSR and CusSR TCSs form a unique regulation system, where both TCSs recognize the same DNA sequence for binding and they cooperate in regulating the same set of target genes and promoter , with different affinities .
Encoded by: hprR
Also called: YedW
Active forms: HprR-P
Effectors bound in the interactions listed: P
